Protein phosphatase 1K, mitochondrial (gene PPM1K, UniProt Q2PC20, BMDBP00494)

Organism: Bos taurus
Type: enzyme
EC: 3.1.3.16, 3.1.3.52
General function: Signal transduction mechanisms
Specific function: Regulates the mitochondrial permeability transition pore and is essential for cellular survival and development.

Associated metabolites
Magnesium; Manganese